H4C7
Organism: Homo sapiens
Identifier: Q99525
Protein name: Histone H4-like protein type G

Regulation collected from pathway and interaction resources:
- FOXP3 (Forkhead box protein P3) regulates transcription of H4C7 [HTRIdb; PMID 20554955]

Intercellular roles and location: intracellular